Regulon: NikR regulon
Organism: Burkholderia xenovorans LB400
Source: RegPrecise 3
Regulator type: Transcription factor
Regulation mode: repressor
Size: 2 genes in 2 operons
Method: comparative genomics reconstruction; positions are relative to the first gene's start codon
Biological process: Nickel homeostasis
Effector: Nickel ion, (Ni2+)
Regulator family: NikR
Regulator locus tag: Bxe_C0039
Regulog: NikR - Burkholderia

Regulated operons:
- hoxN. Site: GTATGAT-(14)-GTATTAT at -94 (score 6.4). Genes: hoxN (Bxe_C0038): high-affinity nickel-transporter, NiCoT family.
- nikR. Site: ATAATAC-(14)-ATCATAC at -74 (score 6.4). Genes: nikR (Bxe_C0039): Nickel responsive regulator NikR, CopG family.
